Organism: Methylobacterium radiotolerans (strain ATCC 27329 / DSM 1819 / JCM 2831 / NBRC 15690 / NCIMB 10815 / 0-1)

Sub-pathway: isopentenyl diphosphate from 1-deoxy-D-xylulose 5-phosphate
Step 3 of 6: 4-diphosphocytidyl-2-C-methyl-D-erythritol kinase, gene ispE (Mrad2831_5351), UniProt B1LYB4, EC 2.7.1.148
  4-CDP-2-C-methyl-D-erythritol + ATP = 4-CDP-2-C-methyl-D-erythritol 2-phosphate + ADP + H(+) [RHEA:18437]
  Evidence for the pathway: by sequence model

Pathway: isopentenyl diphosphate biosynthesis via DXP pathway (isoprenoid biosynthesis) in Methylobacterium radiotolerans (strain ATCC 27329 / DSM 1819 / JCM 2831 / NBRC 15690 / NCIMB 10815 / 0-1).
